miR-363 Alleviates Detrusor Fibrosis via the TGFB1/Smad Signaling Pathway by Targeting Col1a2 in Rat Models of STZ-Induced T2DM
miR-363 Alleviates Detrusor Fibrosis via the TGF-β1/Smad Signaling Pathway by Targeting Col1a2 in Rat Models of STZ-Induced T2DM. Xue-Feng Li, et al. Mol Ther Nucleic Acids. 2020 Dec 4;22:1142-1153. PMC7695978, GA1

Figure.

Candidate Homo sapiens genes, from OCR of the figure and alias matching: SMAD2, SMAD3, SMAD7, COL1A2, SMAD4
Candidate Mus musculus genes, from OCR of the figure and alias matching: Smad2, Smad3, Smad7, Col1a2, Smad4
